Aminoacyl-tRNA biosynthesis (KEGG pathway; reactions matched in BKMS-react)

1. ATP + L-methionine + tRNAMet = AMP + diphosphate + L-methionyl-tRNAMet
   enzyme: methionine-tRNA ligase (EC 6.1.1.10) [Homo sapiens MARS1, MARS2; Mus musculus Mars1, Mars2; Saccharomyces cerevisiae S288C MES1, MSM1; Escherichia coli K-12 metG; Arabidopsis thaliana At4g13780, OVA1; Bacillus subtilis subsp. subtilis str. 168 metG]
   note: natural substrates
   ids: KEGG R03659; MetaCyc METHIONINE--TRNA-LIGASE-RXN; SABIO-RK 355; BRENDA BR40
2. ATP + L-serine + tRNASer = AMP + diphosphate + L-seryl-tRNASer
   enzyme: serine-tRNA ligase (EC 6.1.1.11) [Homo sapiens SARS1, SARS2; Mus musculus Sars1, Sars2; Saccharomyces cerevisiae S288C SES1, DIA4; Escherichia coli K-12 serS; Arabidopsis thaliana At5g27470, OVA7; Bacillus subtilis subsp. subtilis str. 168 serS]
   note: natural substrates, nucleotide
   ids: KEGG R03662; MetaCyc SERINE--TRNA-LIGASE-RXN; BRENDA BR41
3. ATP + L-serine + tRNASec = AMP + diphosphate + L-seryl-tRNASec
   enzyme: serine-tRNA ligase (EC 6.1.1.11) [Homo sapiens SARS1, SARS2; Mus musculus Sars1, Sars2; Saccharomyces cerevisiae S288C SES1, DIA4; Escherichia coli K-12 serS; Arabidopsis thaliana At5g27470, OVA7; Bacillus subtilis subsp. subtilis str. 168 serS]
   note: natural substrates, nucleotide
   ids: KEGG R08218; BRENDA BS368858
4. ATP + L-glutamyl-tRNAGln + L-glutamine = ADP + phosphate + L-glutaminyl-tRNAGln + L-glutamate
   enzyme: asparaginyl-tRNA synthase (glutamine-hydrolysing) (EC 6.3.5.6) [Bacillus subtilis subsp. subtilis str. 168 gatB]; glutaminyl-tRNA synthase (glutamine-hydrolysing) (EC 6.3.5.7) [Homo sapiens GATB; Mus musculus Gatb; Saccharomyces cerevisiae S288C PET112; Arabidopsis thaliana GATB; Bacillus subtilis subsp. subtilis str. 168 gatB]
   note: natural substrates
   ids: KEGG R03905; MetaCyc 6.3.5.7-RXN; SABIO-RK 3650; BRENDA BR44353
5. ATP + L-glutamine + tRNAGln = AMP + diphosphate + L-glutaminyl-tRNAGln
   enzyme: glutamine-tRNA ligase (EC 6.1.1.18) [Homo sapiens QARS1; Mus musculus Qars1; Saccharomyces cerevisiae S288C GLN4; Escherichia coli K-12 glnS; Arabidopsis thaliana OVA9]; glutamate-tRNAGln ligase (EC 6.1.1.24) [Homo sapiens EARS2; Mus musculus Ears2]
   note: natural substrates
   ids: KEGG R03652; MetaCyc GLUTAMINE--TRNA-LIGASE-RXN; SABIO-RK 3430; BRENDA BR48,BS453688
6. ATP + L-aspartyl-tRNAAsn + L-glutamine + H2O = ADP + phosphate + L-asparaginyl-tRNAAsn + L-glutamate
   enzyme: asparaginyl-tRNA synthase (glutamine-hydrolysing) (EC 6.3.5.6) [Bacillus subtilis subsp. subtilis str. 168 gatB]; glutaminyl-tRNA synthase (glutamine-hydrolysing) (EC 6.3.5.7) [Homo sapiens GATB; Mus musculus Gatb; Saccharomyces cerevisiae S288C PET112; Arabidopsis thaliana GATB; Bacillus subtilis subsp. subtilis str. 168 gatB]
   note: natural substrates, nucleotide
   ids: KEGG R04212; BRENDA BR40510
7. ATP + L-cysteine + tRNACys = AMP + diphosphate + L-cysteinyl-tRNACys
   enzyme: proline-tRNA ligase (EC 6.1.1.15) [Homo sapiens EPRS1, PARS2; Mus musculus Eprs1, Pars2; Saccharomyces cerevisiae S288C AIM10, YHR020W; Escherichia coli K-12 proS; Arabidopsis thaliana At3g62120, OVA6; Bacillus subtilis subsp. subtilis str. 168 proS]; cysteine-tRNA ligase (EC 6.1.1.16) [Homo sapiens CARS1, CARS2; Mus musculus Cars1, Cars2; Saccharomyces cerevisiae S288C YNL247W; Escherichia coli K-12 cysS; Arabidopsis thaliana At3g56300, At5g38830, SYCO; Bacillus subtilis subsp. subtilis str. 168 cysS]
   note: natural substrates
   ids: KEGG R03650; MetaCyc CYSTEINE--TRNA-LIGASE-RXN; SABIO-RK 405; BRENDA BR46
8. L-seryl-tRNASec + selenophosphate = L-selenocysteinyl-tRNASec + phosphate
   enzyme: L-seryl-tRNASec selenium transferase (EC 2.9.1.1) [Escherichia coli K-12 selA]
   note: natural substrates, nucleotide
   ids: KEGG R08219; BRENDA BR2406
9. ATP + L-tyrosine + tRNATyr = AMP + diphosphate + L-tyrosyl-tRNATyr
   enzyme: tyrosine-tRNA ligase (EC 6.1.1.1) [Homo sapiens YARS1, YARS2; Mus musculus Yars1, Yars2; Saccharomyces cerevisiae S288C TYS1, MSY1; Escherichia coli K-12 tyrS; Arabidopsis thaliana At2g33840, At1g28350, EMB2768; Bacillus subtilis subsp. subtilis str. 168 tyrS1, tyrS2]
   note: natural substrates
   ids: KEGG R02918; SABIO-RK 354; BRENDA BR39
10. ATP + glycine + tRNAGly = AMP + diphosphate + glycyl-tRNAGly
   enzyme: glycine-tRNA ligase (EC 6.1.1.14) [Homo sapiens GARS1; Mus musculus Gars1; Saccharomyces cerevisiae S288C GRS2, GRS1; Escherichia coli K-12 glyQ, glyS; Arabidopsis thaliana At1g29870, At1g29880, EDD1; Bacillus subtilis subsp. subtilis str. 168 glyQ, glyS]
   note: natural substrates
   ids: KEGG R03654; SABIO-RK 403; BRENDA BR44
11. ATP + L-proline + tRNAPro = AMP + diphosphate + L-prolyl-tRNAPro
   enzyme: proline-tRNA ligase (EC 6.1.1.15) [Homo sapiens EPRS1, PARS2; Mus musculus Eprs1, Pars2; Saccharomyces cerevisiae S288C AIM10, YHR020W; Escherichia coli K-12 proS; Arabidopsis thaliana At3g62120, OVA6; Bacillus subtilis subsp. subtilis str. 168 proS]; glutamate-tRNA ligase (EC 6.1.1.17) [Homo sapiens EARS2, EPRS1; Mus musculus Ears2, Eprs1; Saccharomyces cerevisiae S288C GUS1, MSE1; Escherichia coli K-12 gltX; Arabidopsis thaliana At5g26710, OVA3; Bacillus subtilis subsp. subtilis str. 168 gltX]
   note: natural substrates
   ids: KEGG R03661; SABIO-RK 404; BRENDA BR45
12. ATP + L-pyrrolysine + tRNAPyl = AMP + diphosphate + L-pyrrolysyl-tRNAPyl
   enzyme: pyrrolysine-tRNAPyl ligase (EC 6.1.1.26)
   note: natural substrates, nucleotide
   ids: KEGG R08578; BRENDA BR48837
13. ATP + L-arginine + tRNAArg = AMP + diphosphate + L-arginyl-tRNAArg
   enzyme: arginine-tRNA ligase (EC 6.1.1.19) [Homo sapiens RARS1, RARS2; Mus musculus Rars1, Rars2; Saccharomyces cerevisiae S288C YDR341C, MSR1; Escherichia coli K-12 argS; Arabidopsis thaliana At1g66530, EMB1027; Bacillus subtilis subsp. subtilis str. 168 argS]; lysine-tRNA ligase (EC 6.1.1.6) [Homo sapiens KARS1; Mus musculus Kars1; Saccharomyces cerevisiae S288C KRS1, MSK1; Escherichia coli K-12 lysS, lysU; Arabidopsis thaliana At3g11710, OVA5; Bacillus subtilis subsp. subtilis str. 168 lysS]
   note: natural substrates
   ids: KEGG R03646; SABIO-RK 407; BRENDA BR49
14. ATP + L-phenylalanine + tRNAPhe = AMP + diphosphate + L-phenylalanyl-tRNAPhe
   enzyme: phenylalanine-tRNA ligase (EC 6.1.1.20) [Homo sapiens FARSA, FARSB, FARS2; Mus musculus Farsa, Farsb, Fars2; Saccharomyces cerevisiae S288C FRS2, FRS1, MSF1; Escherichia coli K-12 pheS, pheT; Arabidopsis thaliana At4g39280, At1g72550, At3g58140; Bacillus subtilis subsp. subtilis str. 168 pheS, pheT]
   note: natural substrates
   ids: KEGG R03660; SABIO-RK 409; BRENDA BR51
15. ATP + L-histidine + tRNAHis = AMP + diphosphate + L-histidyl-tRNAHis
   enzyme: histidine-tRNA ligase (EC 6.1.1.21) [Homo sapiens HARS1, HARS2; Mus musculus Hars1, Hars2; Saccharomyces cerevisiae S288C HTS1; Escherichia coli K-12 hisS; Arabidopsis thaliana At3g02760, At3g46100; Bacillus subtilis subsp. subtilis str. 168 hisS]
   note: natural substrates
   ids: KEGG R03655; SABIO-RK 410; BRENDA BR52
16. ATP + L-asparagine + tRNAAsn = AMP + diphosphate + L-asparaginyl-tRNAAsn
   enzyme: aspartate-tRNA ligase (EC 6.1.1.12) [Homo sapiens DARS1, DARS2; Mus musculus Dars1, Dars2; Saccharomyces cerevisiae S288C DPS1, MSD1; Escherichia coli K-12 aspS; Arabidopsis thaliana At4g26870, IBI1, At4g33760]; asparagine-tRNA ligase (EC 6.1.1.22) [Homo sapiens NARS1, NARS2; Mus musculus Nars1, Nars2; Saccharomyces cerevisiae S288C DED81, SLM5; Escherichia coli K-12 asnS; Arabidopsis thaliana SYNC1, SYNC2, SYNC3, SYNO; Bacillus subtilis subsp. subtilis str. 168 asnS]
   note: natural substrates, nucleotide
   ids: KEGG R03648; BRENDA BR53
17. ATP + L-threonine + tRNAThr = AMP + diphosphate + L-threonyl-tRNAThr
   enzyme: threonine-tRNA ligase (EC 6.1.1.3) [Homo sapiens TARS3, TARS1, TARS2; Mus musculus Tars3, Tars1, Tars2; Saccharomyces cerevisiae S288C THS1, MST1; Escherichia coli K-12 thrS; Arabidopsis thaliana At1g17960, THRRS, EMB2761; Bacillus subtilis subsp. subtilis str. 168 thrS, thrZ]
   note: natural substrates
   ids: KEGG R03663; SABIO-RK 391; BRENDA BR54
18. ATP + L-leucine + tRNALeu = AMP + diphosphate + L-leucyl-tRNALeu
   enzyme: leucine-tRNA ligase (EC 6.1.1.4) [Homo sapiens LARS1, LARS2; Mus musculus Lars1, Lars2; Saccharomyces cerevisiae S288C CDC60, NAM2; Escherichia coli K-12 leuS; Arabidopsis thaliana At1g09620, EMB2369; Bacillus subtilis subsp. subtilis str. 168 leuS]
   note: natural substrates
   ids: KEGG R03657; SABIO-RK 412; BRENDA BR55
19. ATP + L-isoleucine + tRNAIle = AMP + diphosphate + L-isoleucyl-tRNAIle
   enzyme: isoleucine-tRNA ligase (EC 6.1.1.5) [Homo sapiens IARS1, IARS2; Mus musculus Iars1, Iars2; Saccharomyces cerevisiae S288C ILS1, ISM1; Escherichia coli K-12 ileS; Arabidopsis thaliana At4g10320, OVA2; Bacillus subtilis subsp. subtilis str. 168 ileS]; valine-tRNA ligase (EC 6.1.1.9) [Homo sapiens VARS1, VARS2; Mus musculus Vars1, Vars2; Saccharomyces cerevisiae S288C VAS1; Escherichia coli K-12 valS; Arabidopsis thaliana TWN2, EMB2247; Bacillus subtilis subsp. subtilis str. 168 valS]
   note: natural substrates
   ids: KEGG R03656; SABIO-RK 413; BRENDA BR56
20. ATP + L-lysine + tRNALys = AMP + diphosphate + L-lysyl-tRNALys
   enzyme: lysine-tRNA ligase (EC 6.1.1.6) [Homo sapiens KARS1; Mus musculus Kars1; Saccharomyces cerevisiae S288C KRS1, MSK1; Escherichia coli K-12 lysS, lysU; Arabidopsis thaliana At3g11710, OVA5; Bacillus subtilis subsp. subtilis str. 168 lysS]
   note: natural substrates
   ids: KEGG R03658; SABIO-RK 414; BRENDA BR57
21. ATP + L-alanine + tRNAAla = AMP + diphosphate + L-alanyl-tRNAAla
   enzyme: proline-tRNA ligase (EC 6.1.1.15) [Homo sapiens EPRS1, PARS2; Mus musculus Eprs1, Pars2; Saccharomyces cerevisiae S288C AIM10, YHR020W; Escherichia coli K-12 proS; Arabidopsis thaliana At3g62120, OVA6; Bacillus subtilis subsp. subtilis str. 168 proS]; phenylalanine-tRNA ligase (EC 6.1.1.20) [Homo sapiens FARSA, FARSB, FARS2; Mus musculus Farsa, Farsb, Fars2; Saccharomyces cerevisiae S288C FRS2, FRS1, MSF1; Escherichia coli K-12 pheS, pheT; Arabidopsis thaliana At4g39280, At1g72550, At3g58140; Bacillus subtilis subsp. subtilis str. 168 pheS, pheT]; lysine-tRNA ligase (EC 6.1.1.6) [Homo sapiens KARS1; Mus musculus Kars1; Saccharomyces cerevisiae S288C KRS1, MSK1; Escherichia coli K-12 lysS, lysU; Arabidopsis thaliana At3g11710, OVA5; Bacillus subtilis subsp. subtilis str. 168 lysS]; alanine-tRNA ligase (EC 6.1.1.7) [Homo sapiens AARS1, AARS2; Mus musculus Aars1, Aars2; Saccharomyces cerevisiae S288C ALA1; Escherichia coli K-12 alaS; Arabidopsis thaliana EMB86, ALATS; Bacillus subtilis subsp. subtilis str. 168 alaS]
   note: natural substrates, nucleotide
   ids: KEGG R03038; BRENDA BR58
22. ATP + L-valine + tRNAVal = AMP + diphosphate + L-valyl-tRNAVal
   enzyme: valine-tRNA ligase (EC 6.1.1.9) [Homo sapiens VARS1, VARS2; Mus musculus Vars1, Vars2; Saccharomyces cerevisiae S288C VAS1; Escherichia coli K-12 valS; Arabidopsis thaliana TWN2, EMB2247; Bacillus subtilis subsp. subtilis str. 168 valS]
   note: natural substrates
   ids: KEGG R03665; SABIO-RK 416; BRENDA BR59
23. ATP + L-tryptophan + tRNATrp = AMP + diphosphate + L-tryptophanyl-tRNATrp
   enzyme: tryptophan-tRNA ligase (EC 6.1.1.2) [Homo sapiens WARS1, WARS2; Mus musculus Wars1, Wars2; Saccharomyces cerevisiae S288C WRS1, MSW1; Escherichia coli K-12 trpS; Arabidopsis thaliana At3g04600, OVA4; Bacillus subtilis subsp. subtilis str. 168 trpS]
   note: natural substrates
   ids: KEGG R03664; SABIO-RK 408; BRENDA BS386302
24. tRNA(Asp) + L-Aspartate + ATP <=> L-Aspartyl-tRNA(Asp) + Diphosphate + AMP
   enzyme: aspartate-tRNA ligase (EC 6.1.1.12) [Homo sapiens DARS1, DARS2; Mus musculus Dars1, Dars2; Saccharomyces cerevisiae S288C DPS1, MSD1; Escherichia coli K-12 aspS; Arabidopsis thaliana At4g26870, IBI1, At4g33760]; aspartate-tRNAAsn ligase (EC 6.1.1.23) [Bacillus subtilis subsp. subtilis str. 168 aspS]
   note: natural substrates, nucleotide
   ids: KEGG R05577; MetaCyc ASPARTATE--TRNA-LIGASE-RXN
25. ATP + L-Aspartate + tRNA(Asn) <=> AMP + Diphosphate + L-Aspartyl-tRNA(Asn)
   enzyme: aspartate-tRNAAsn ligase (EC 6.1.1.23) [Bacillus subtilis subsp. subtilis str. 168 aspS]
   note: natural substrates, nucleotide
   ids: KEGG R03647; MetaCyc RXN490-3616
26. ATP + L-Glutamate + tRNA(Gln) <=> AMP + Diphosphate + L-Glutamyl-tRNA(Gln)
   enzyme: glutamate-tRNAGln ligase (EC 6.1.1.24) [Homo sapiens EARS2; Mus musculus Ears2]
   note: natural substrates, nucleotide
   ids: KEGG R03651; MetaCyc RXN-9386
27. L-Methionyl-tRNA + 10-Formyltetrahydrofolate <=> Tetrahydrofolate + N-Formylmethionyl-tRNA
   enzyme: methionyl-tRNA formyltransferase (EC 2.1.2.9) [Homo sapiens MTFMT; Mus musculus Mtfmt; Saccharomyces cerevisiae S288C FMT1; Escherichia coli K-12 fmt; Bacillus subtilis subsp. subtilis str. 168 fmt]
   note: natural substrates, nucleotide
   ids: KEGG R03940
28. tRNA(Glu) + L-Glutamate + ATP <=> L-Glutamyl-tRNA(Glu) + Diphosphate + AMP
   enzyme: glutamate-tRNA ligase (EC 6.1.1.17) [Homo sapiens EARS2, EPRS1; Mus musculus Ears2, Eprs1; Saccharomyces cerevisiae S288C GUS1, MSE1; Escherichia coli K-12 gltX; Arabidopsis thaliana At5g26710, OVA3; Bacillus subtilis subsp. subtilis str. 168 gltX]; glutamate-tRNAGln ligase (EC 6.1.1.24) [Homo sapiens EARS2; Mus musculus Ears2]
   note: natural substrates, nucleotide
   ids: KEGG R05578
29. L-Seryl-tRNA(Sec) + ATP <=> O-Phosphoseryl-tRNA(Sec) + ADP
   enzyme: O-phosphoseryl-tRNASec kinase (EC 2.7.1.164) [Homo sapiens PSTK; Mus musculus Pstk]
   note: natural substrates, nucleotide
   ids: KEGG R08223
30. O-Phosphoseryl-tRNA(Sec) + Selenophosphoric acid + H2O <=> L-Selenocysteinyl-tRNA(Sec) + 2 Orthophosphate
   enzyme: O-phospho-L-seryl-tRNASec:L-selenocysteinyl-tRNA synthase (EC 2.9.1.2) [Homo sapiens SEPSECS; Mus musculus Sepsecs]
   note: O-Phosphoseryl-tRNA:selenocysteinyl-tRNA synthase   multi-step reaction; natural substrates, multi-step reaction, nucleotide
   ids: KEGG R08224
31. O-Phospho-L-serine + tRNA(Cys) + ATP <=> O-Phosphoseryl-tRNA(Cys) + Diphosphate + AMP
   enzyme: O-phospho-L-serine-tRNA ligase (EC 6.1.1.27)
   note: O-phosphoseryl-tRNA synthetase; natural substrates, nucleotide
   ids: KEGG R08576
32. O-Phosphoseryl-tRNA(Cys) + Hydrogen sulfide <=> L-Cysteinyl-tRNA(Cys) + Orthophosphate
   enzyme: O-phospho-L-seryl-tRNA:Cys-tRNA synthase (EC 2.5.1.73)
   note: Sep-tRNA:Cys-tRNA synthetase; natural substrates, nucleotide
   ids: KEGG R08577
Gene names in square brackets are Swiss-Prot proteins with that EC number.